# whirlin
KEGG ortholog K21879
Symbol: WHRN, USH2D

Diseases:
- Deafness, autosomal recessive (H00605)
- Usher syndrome (H00779)

Functional classification:
- KEGG Orthology (KO) > Brite Hierarchies > Protein families: signaling and cellular processes > Cilium and associated proteins
- Cilium and associated proteins > Primary cilia and associated proteins > USH complex and associated proteins

Genes in model organisms:
- Homo sapiens (human): WHRN
- Mus musculus (house mouse): Whrn
- Drosophila melanogaster (fruit fly): dysc
- Rattus norvegicus (rat): Whrn
- Danio rerio (zebrafish): whrna, whrnb

References:
- van Wijk E et al. The DFNB31 gene product whirlin connects to the Usher protein network in the cochlea and retina by direct association with USH2A and VLGR1. Hum Mol Genet 15:751-65 (2006) doi:10.1093/hmg/ddi490
